MNXR137836: Parathion,reduced-flavoprotein:oxygen oxidoreductase

Reaction: sulfur (MNXM1107418) + paraoxon (MNXM4766) + Oxidized flavoprotein (MNXM729105) + H2O (WATER) = parathion (MNXM2552) + Reduced flavoprotein (MNXM728241) + O2 (MNXM735438)
Not balanced or not checked.
Compounds:
- sulfur (MNXM1107418; chebi:26833), S, charge 0, SMILES S
- paraoxon (MNXM4766; chebi:27827), C10H14NO6P, charge 0, SMILES CCOP(=O)(OCC)OC1=CC=C([N+](=O)[O-])C=C1
- Oxidized flavoprotein (MNXM729105; seedM:cpd12264)
- H2O (WATER; mnx:WATER), H2O, charge 0, SMILES [H]O[H]
- parathion (MNXM2552; chebi:27928), C10H14NO5PS, charge 0, SMILES CCOP(=S)(OCC)OC1=CC=C([N+](=O)[O-])C=C1
- Reduced flavoprotein (MNXM728241; seedM:cpd12238)
- O2 (MNXM735438; chebi:15379), O2, charge 0, SMILES O=O
EC numbers: 1.14.14.1 (unspecific monooxygenase)

The same reaction in each source database:
- ModelSEED rxn13961 (Parathion,reduced-flavoprotein:oxygen oxidoreductase; R05259): O2 + DNTP + Reduced flavoprotein = H2O + S + Paraoxon + Oxidized flavoprotein
